Organism: Salmonella choleraesuis (strain SC-B67)

Member: Cysteine desulfurase IscS, gene iscS (SCH_2537), UniProt Q57LG9, EC 2.8.1.7
  (sulfur carrier)-H + L-cysteine = (sulfur carrier)-SH + L-alanine [RHEA:43892]
  Cofactors: pyridoxal 5'-phosphate
  Location: Cytoplasm
  Function: Master enzyme that delivers sulfur to a number of partners involved in Fe-S cluster assembly, tRNA modification or cofactor biosynthesis. Catalyzes the removal of elemental sulfur and selenium atoms from cysteine and selenocysteine to produce alanine. Functions as a sulfur delivery protein for Fe-S cluster synthesis onto IscU, an Fe-S scaffold assembly protein, as well as other S acceptor proteins. Also functions as a selenium delivery protein in the pathway for the biosynthesis of selenophosphate.
  Evidence for the pathway: by sequence model
Member: Cysteine desulfuration protein SufE, gene sufE (SCH_1394), UniProt Q57PR1
  Location: Cytoplasm
  Function: Participates in cysteine desulfuration mediated by SufS. Cysteine desulfuration mobilizes sulfur from L-cysteine to yield L-alanine and constitutes an essential step in sulfur metabolism for biosynthesis of a variety of sulfur-containing biomolecules. Functions as a sulfur acceptor for SufS, by mediating the direct transfer of the sulfur atom from the S-sulfanylcysteine of SufS, an intermediate product of cysteine desulfuration process.
  Evidence for the pathway: by sequence model
Member: Cysteine desulfurase, gene sufS (SCH_1393), UniProt Q57PR2, EC 2.8.1.7, 4.4.1.16
  (sulfur carrier)-H + L-cysteine = (sulfur carrier)-SH + L-alanine [RHEA:43892]
  L-selenocysteine + AH2 = hydrogenselenide + L-alanine + A + H(+) [RHEA:11632]
  Cofactors: pyridoxal 5'-phosphate
  Location: Cytoplasm
  Evidence for the pathway: by sequence model

Pathway: iron-sulfur cluster biosynthesis (cofactor biosynthesis) in Salmonella choleraesuis (strain SC-B67).
